1-O-(1Z-octadecenyl)-sn-glycero-3-phospho-N-hexadecanoyl-ethanolamine + H2O = 1-O-(1Z-octadecenyl)-sn-glycero-3-phosphate + N-hexadecanoylethanolamine + H(+)
Rhea reaction RHEA:53184

Left side:
- 1-O-(1Z-octadecenyl)-sn-glycero-3-phospho-N-hexadecanoyl-ethanolamine [1-(1Z-octadecenyl)-sn-glycero-3-phospho-(N-hexadecanoyl)ethanolamine(1−)]: CHEBI:137009; formula C39H77NO7P, charge -1; SMILES CCCCCCCCCCCCCCCC/C=C\OC[C@@H](O)COP(=O)([O-])OCCNC(=O)CCCCCCCCCCCCCCC
- H2O [water]: CHEBI:15377; formula H2O, charge 0; SMILES O
Right side:
- 1-O-(1Z-octadecenyl)-sn-glycero-3-phosphate [1-(1Z-octadecenyl)-sn-glycero-3-phosphate(2−)]: CHEBI:137017; formula C21H41O6P, charge -2; SMILES CCCCCCCCCCCCCCCC/C=C\OC[C@@H](O)COP(=O)([O-])[O-]
- N-hexadecanoylethanolamine [palmitoyl ethanolamide]: CHEBI:71464; formula C18H37NO2, charge 0; SMILES CCCCCCCCCCCCCCCC(=O)NCCO
- H(+) [hydron]: CHEBI:15378; formula H, charge 1; SMILES [H+]
Reaction SMILES (left to right): CCCCCCCCCCCCCCCC/C=C\OC[C@@H](O)COP(=O)([O-])OCCNC(=O)CCCCCCCCCCCCCCC.[H]O[H]>>CCCCCCCCCCCCCCCC/C=C\OC[C@@H](O)COP(=O)([O-])[O-].CCCCCCCCCCCCCCCC(=O)NCCO.[H+]
Status: approved, chemically balanced.
Specific form of: N-acyl-1-O-(1Z-alkenyl)-sn-glycero-3-phosphoethanolamine + H2O = a 1-O-(1Z-alkenyl)-sn-glycero-3-phosphate + an N-acylethanolamine + H(+) (RHEA:53176)

Enzymes curated in Swiss-Prot (9 proteins, 4 organisms):
- Homo sapiens (Human): GDPD3, Lysophospholipase D GDPD3 (Q7L5L3; physiological direction left-to-right; experimental; PMID:27637550); GDPD1, Lysophospholipase D GDPD1 (Q8N9F7; physiological direction left-to-right; experimental; PMID:25596343, PMID:27637550); GDE1, Glycerophosphodiester phosphodiesterase 1 (Q9NZC3; physiological direction left-to-right; by similarity)
- Mus musculus (Mouse): Gdpd3, Lysophospholipase D GDPD3 (Q99LY2; physiological direction left-to-right; experimental; PMID:27637550); Gdpd1, Lysophospholipase D GDPD1 (Q9CRY7; physiological direction left-to-right; experimental; PMID:25596343, PMID:27637550); Gde1, Glycerophosphodiester phosphodiesterase 1 (Q9JL56; physiological direction left-to-right; experimental; PMID:21801852, PMID:25596343)
- Bos taurus (Bovine): GDE1, Glycerophosphodiester phosphodiesterase 1 (Q3T0T0; physiological direction left-to-right; by similarity)
- Rattus norvegicus (Rat): Gdpd1, Lysophospholipase D GDPD1 (Q0VGK4; physiological direction left-to-right; by similarity); Gde1, Glycerophosphodiester phosphodiesterase 1 (Q9JL55; physiological direction left-to-right; by similarity)

Literature: PMID:25596343, PMID:27637550, PMID:21801852
